Kluyveromyces_marxianus-GEM: Steroid hormone biosynthesis
Organism: Kluyveromyces marxianus
3 reactions and 3 genes.

1. 17beta-Hydroxyandrostan-3-one:(acceptor) delta4-oxidoreductase (r_0333), EC 1.3.99.5
   H+ + NADPH + testosterone -> dihydrotestosterone + NADP(+)  (endoplasmic Reticulum)
   Genes: DFG10 [KLMA_70185]

2. 3-Oxo-5alpha-steroid:(acceptor) delta4-oxidoreductase (r_0334), EC 1.3.99.5
   androstenedione + H+ + NADPH -> 5alpha-androstane-3,17-dione + NADP(+)  (endoplasmic Reticulum)
   Genes: DFG10 [KLMA_70185]

3. Estrone 3-sulfate sulfohydrolase (r_0335), EC 3.1.6.1
   estrone 3-sulfate + H2O <-> estrone + H+ + sulphate  (cytoplasm)
   Genes: KLMA_60006 or KLMA_80180

Genes: DFG10, KLMA_60006, KLMA_80180